Module M52: response to toxic substance
Bacillus subtilis subsp. subtilis str. 168, Abasy Atlas

Enriched processes: response to toxic substance (GO:0009636, q = 9.3e-05); aromatic compound catabolic process (GO:0019439, q = 4.7e-05)
Method: natural decomposition of the regulatory network into locally independent modules

Genes:
- bsdA
- bsdB
- bsdC
- bsdD: phenolic acid decarboxylase subunit D
